KCNA5 homotetramer
Homo sapiens, CORUM

Synonyms: Kv1.5 homotetramer
Functions: voltage-gated potassium channel activity; potassium ion transport; voltage-gated potassium channel complex; potassium ion transmembrane transport
Drugs: Fampridine (4-aminopyridine) blocks function of KCNA5 homotetramer (PMID:7517498). KCNA5 interacts with Fampridine (4-aminopyridine). (PMID:7473178).
Purification: coimmunoprecipitation
Reference: PMID 20018952

Subunits (1):
- KCNA5 (potassium voltage-gated channel subfamily A member 5): Potassium voltage-gated channel subfamily A member 5; 4 copies
